EC 1.14.20.1: deacetoxycephalosporin-C synthase (BRENDA) (part 2 of 5)

Kovacevic, S.; Weigel, B.J.; Tobin, M.B.; Ingolia, T.D.; Miller, J.R. Cloning, characterization, and expression in Escherichia coli of the Streptomyces clavuligerus gene encoding deacetoxycephalosporin C synthetase (1989), J. Bacteriol., 171, 754-760.
Organisms: Streptomyces clavuligerus
Protein: recombinant enzyme, monofunctional
Substrates and products: has no hydroxylase activity of EC 1.14.11.26
Subunits: x * 36000, SDS-PAGE; x * 34519, calculation from nucleotide sequence; x * 36000, SDS-PAGE, x * 34519, calculated
Molecular weight: 34519 Da (x * 34519, calculation from nucleotide sequence); 34519 Da (x * 36000, SDS-PAGE, x * 34519, calculated); 36000 Da (x * 36000, SDS-PAGE); 36000 Da (x * 36000, SDS-PAGE, x * 34519, calculated)
Cloning: expression in Escherichia coli

Cortes, J.; Martin, J.F.; Castro, J.M.; Laiz, L.; Liras, P. Purification and characterization of a 2-oxoglutarate-linked ATP-independent deacetoxycephalosporin C synthase of Streptomyces lactamdurans (1987), J. Gen. Microbiol., 133, 3165-3174.
Organisms: Amycolatopsis lactamdurans
Substrates and products: no activity with isopenicillin N or 6-aminopenicillanic acid; penicillin G + 2-oxoglutarate + O2 -> phenylacetyl-7-aminodeacetoxy cephalosporanic acid + succinate + CO2 + H2O (no activity); penicillin N + 2-oxoglutarate + O2 -> deacetoxycephalosporin C + succinate + CO2 + H2O (oxoglutarate analogs are not used as substrate)
Metals and ions: Fe2+ (required); Fe2+ (Km: 0.071 mM); Fe3+ (can replace Fe2+ under reducing conditions)
Inhibitors (-): 2-oxobutyrate (0.1 mM, complete inhibition); 3-oxoadipate (0.1 mM, 56% inhibition); Co2+ (1 mM, 79% inhibition); Cu2+ (1 mM, complete inhibition); phosphate; Zn2+ (1 mM, 84% inhibition)
KM: 0.003 mM for oxoglutarate; 0.052 mM for Penicillin N
Subunits: monomer (1 * 28000, SDS-PAGE)
Molecular weight: 27000 Da (gel filtration); 28000 Da (1 * 28000, SDS-PAGE)
pH optimum: 5-11
Temperature optimum: 25-30 °C
Temperature range: 5-40 °C (20°C: 15% of maximal activity, 35°C: 15% of maximal activity); 20-35 °C (20°C: 90% of maximal activity, 35°C: 90% of maximal activity)
pH stability: 7 (4°C, 120 h, 80% loss of activity); 8 (4°C, 120 h, 70% loss of activity); 9 (4°C, 120 h, 35% loss of activity)
Thermal stability: 25 °C (60 min, stable); 30 °C (60 min, 25% loss of activity); 65 °C (60 min, complete inactivation)
Stability: increasing ionic strength to 100 decreases stability of the enzyme; the enzyme is very unstable and can be partially stabilized in 25 mM Tris-HCl, pH 9.0, in the presence of 0.1 mM DTT

Sim, J.; Sim, T.S. Mutational evidence supporting the involvement of tripartite residues His183, Asp185, and His243 in Streptomyces clavuligerus deacetoxycephalosporin C synthase for catalysis (2000), Biosci. Biotechnol. Biochem., 64, 828-832.
Organisms: Streptomyces clavuligerus
Natural substrates and products: penicillin N + 2-oxoglutarate + O2 -> deacetoxycephalosporin C + succinate + CO2 + H2O (the enzyme is involved in catalyzing the biosynthesis of cephalosporins and cephamycin)
Substrates and products: penicillin N + 2-oxoglutarate + O2 -> deacetoxycephalosporin C + succinate + CO2 + H2O
Metals and ions: Iron (non-heme iron-binding protein)
Variants: D185L (no detectable ring expansion activity); H183L (no detectable ring expansion activity); H243L (no detectable ring expansion activity)
Cloning: expression of wild-type and mutant enzymes at high levels in Escherichia coli

Dotzlaf, J.E.; Yeh, W.K. Purification and properties of deacetoxycephalosporin C synthase from recombinant Escherichia coli and its comparison with the native enzyme purified from Streptomyces clavuligerus (1989), J. Biol. Chem., 264, 10219-10227.
Organisms: Streptomyces clavuligerus
Protein: native enzyme and recombinant enzyme expressed in Escherichia coli, enzyme catalyzes both reaction of EC 1.14.20.1 and of EC 1.14.11.26
Substrates and products: 3-exomethylenecephalosporin C + 2-oxoglutarate + O2 -> deacetylcephalosporin C + succinate + CO2 + H2O (8% of the activity with cephalosporin N, recombinant enzyme); ampicillin + 2-oxoglutarate + O2 -> cephalexin + succinate + CO2 + H2O (no activity); no substrate: isopenicillin N, penicillin G, penicillin V, ampicillin, 6-aminopenicillanic acid; penicillin G + 2-oxoglutarate + O2 -> phenylacetyl-7-aminodeacetoxy cephalosporanic acid + succinate + CO2 + H2O (no activity); penicillin N + 2-oxoglutarate + O2 -> deacetoxycephalosporin C + succinate + CO2 + H2O; penicillin V + 2-oxoglutarate + O2 -> ? + succinate + CO2 + H2O (no activity)
Metals and ions: Fe2+ (required, Ka-value 0.008 mM); Fe3+ (can replace Fe2+ under reducing conditions)
Activators (+): ascorbate; ascorbate (stimulates activity of native and recombinant enzyme); dithiothreitol; dithiothreitol (stimulates activity of native and recombinant enzyme); no stimulation by ATP
Inhibitors (-): 1,10-phenanthroline; 3-exomethylenecephalosporin (strong, substrate for hydroxylation reaction of enzyme, EC 1.14.11.26); 3-exomethylenecephalosporin C (0.28 mM, 71% inhibition of the formation of deacetoxycephalosporin C); 5,5'-dithiobis-2-nitrobenzoic acid (0.01 mM, 30% inhibition, reactivation by dithiothreitol); ampicillin (2.8 mM, 13% inhibition of the formation of deacetoxycephalosporin C); Co2+ (inhibition in decreasing order, Zn2+, Co2+, Ni2+); DTNB; EDTA (0.02 mM, 35% inhibition); iodoacetic acid (1 mM, 40% inhibition); N-ethylmaleimide (0.01 mM, 45% inhibition); NEM; Ni2+ (inhibition in decreasing order, Zn2+, Co2+, Ni2+); o-phenanthroline (0.02 mM, 37% inhibition); p-hydroxymercuribenzoate (0.01 mM, 100% inhibition); penicillin G (2.8 mM, 57% inhibition of the formation of deacetoxycephalosporin C); Penicillin V (2.8 mM, 47% inhibition of the formation of deacetoxycephalosporin C); Zn2+ (inhibition in decreasing order, Zn2+, Co2+, Ni2+)
Ki: 0.034 mM for 3-exomethylenecephalosporin C
KM: 0.018 mM for 2-oxoglutarate; 0.018 mM for 2-oxoglutarate (recombinant enzyme); 0.022 mM for 2-oxoglutarate (native enzyme); 0.028 mM for deacetoxycephalosporin C; 0.029 mM for Penicillin N; 0.029 mM for Penicillin N (recombinant enzyme); 0.035 mM for Penicillin N (native enzyme)
Specific activity: 0.166 µmol/min/mg (native enzyme); 0.432 µmol/min/mg (recombinant enzyme)
Molecular weight: 35000 Da (gel filtration)
pH optimum: 7; 7 (in piperazineethanesulfonic acid buffer, recombinant enzyme); 7.4 (native enzyme)
Temperature optimum: 36 °C; 36 °C (native and recombinant enzyme)
pI: 5.3 (isoelectric focusing); 6.1 (isoelectric focusing)
pH stability: 6.5-9; 6.5-9 (4°C, 1 h, stable, native enzyme)
Thermal stability: 40 °C (stable up to); 40 °C (10 min, 50% loss of activity)
Purification: native enzyme, partial, recombinant enzyme, to near homogenity; recombinant enzyme expressed in Escherichia coli
Renaturation: enzyme inactivated by 5,5-dithiobis-2-nitrobenzoic acid, complete reactivation by dithiothreitol

Shen, Y.Q.; Wolfe, S.; Demain, A.L. Desacetoxycephalosporin C synthetase: importance of order of cofactor/reactant addition (1984), Enzyme Microb. Technol., 6, 402-404.
Organisms: Acremonium chrysogenum
Substrates and products: penicillin N + 2-oxoglutarate + O2 -> deacetoxycephalosporin C + succinate + CO2 + H2O (almost absolute requirement for 2-oxoglutarate)
Activators (+): best activity is obtained by adding to the enzyme a mixture of ATP, Fe2+, and ascorbate, followed by addition of 2-oxoglutarate, and then penicillin N. Simultaneous addition of ATP, Fe2+, and ascorbate is preferable to sequential addition
Inhibitors (-): when 2-oxoglutarate is added to the enzyme before the mixture of ATP, Fe2+ and ascobate activity is only about 40% of the reaction

Lubbe, C.; Wolfe, S.; Demain, A.L. Dithiothreitol reactivates desacetoxycephalosporin C synthetase after inactivation (1985), Enzyme Microb. Technol., 7, 353-356.
Organisms: Streptomyces clavuligerus
Activators (+): bovine serum albumin (stimulates); catalase (stimulates); dithiothreitol (stimulates, even in presence of ascorbate)

Chin, H.S.; Sim, T.S. C-terminus modification of Streptomyces clavuligerus deacetoxycephalosporin C synthase improves catalysis with an expanded substrate specificity (2002), Biochem. Biophys. Res. Commun., 295, 55-61.
Organisms: Streptomyces clavuligerus
Protein: cefE (P18548)
Variants: the truncation of the C-terminus at position 310 in the wild-type enzyme results in reduction of indiscriminate conversion of penicillin analog but this defect is compensated by the replacement of asparagine with leucine at position 304; N304L (mutant enzyme with improved efficiency in penicillin conversion); R306L (mutant enzyme with improved efficiency in penicillin conversion); R307L (mutant enzyme with improved efficiency in penicillin conversion)

Chin, H.S.; Sim, J.; Sim, T.S. Mutation of N304 to leucine in Streptomyces clavuligerus deacetoxycephalosporin C synthase creates an enzyme with increased penicillin analog conversion (2001), Biochem. Biophys. Res. Commun., 287, 507-513.
Organisms: Streptomyces clavuligerus
Protein: cefE (P18548)
Variants: N304L mutant enzyme shows increased penicillin analog conversion

Wei, C.L.; Yang, Y.B.; Wang, W.C.; Liu, W.C.; Hsu, J.S.; Tsai, Y.C. Engineering Streptomyces clavuligerus deacetoxycephalosporin C synthase for optimal ring expansion activity toward penicillin G (2003), Appl. Environ. Microbiol., 69, 2306-2312.
Organisms: Streptomyces clavuligerus
Protein: gene cefE
Natural substrates and products: penicillin G + 2-oxoglutarate + O2 => phenylacetyl-7-aminodeacetoxycephalosporanic acid + succinate + CO2 + H2O (product: product is the precursor of 7-aminodeacetoxycephalosporanic acid, which is used in industrial applications); penicillin N + 2-oxoglutarate + O2 => deacetoxycephalosporin C + succinate + CO2 + H2O
Substrates and products: penicillin G + 2-oxoglutarate + O2 => phenylacetyl-7-aminodeacetoxycephalosporanic acid + succinate + CO2 + H2O
KM: 0.004 mM for Penicillin N (pH 6.5, 30°C, recombinant mutant N304K); 0.006 mM for Penicillin N (pH 6.5, 30°C, recombinant mutants C281Y and I305L); 0.009 mM for Penicillin N (pH 6.5, 30°C, recombinant mutant G79E); 0.012 mM for Penicillin N (pH 6.5, 30°C, recombinant mutants V275I and I305M); 0.013 mM for Penicillin N (pH 6.5, 30°C, recombinant mutant V275I/I305M); 0.014 mM for Penicillin N (pH 6.5, 30°C, recombinant wild-type enzyme); 0.22 mM for penicillin G (pH 6.5, 30°C, recombinant mutant N304K); 0.25 mM for penicillin G (pH 6.5, 30°C, recombinant mutant V275I/I305M); 0.66 mM for penicillin G (pH 6.5, 30°C, recombinant mutant I305L); 0.68 mM for penicillin G (pH 6.5, 30°C, recombinant mutant C281Y); 0.75 mM for penicillin G (pH 6.5, 30°C, recombinant mutants G79E and I305M); 1.68 mM for penicillin G (pH 6.5, 30°C, recombinant mutant V275I); 2.58 mM for penicillin G (pH 6.5, 30°C, recombinant wild-type enzyme)
kcat: 0.032 s-1 for penicillin G (pH 6.5, 30°C, recombinant mutant G79E); 0.045 s-1 for penicillin G (pH 6.5, 30°C, recombinant wild-type enzyme); 0.05 s-1 for penicillin G (pH 6.5, 30°C, recombinant mutant V275I); 0.056 s-1 for penicillin G (pH 6.5, 30°C, recombinant mutant N304K); 0.074 s-1 for penicillin G (pH 6.5, 30°C, recombinant mutant C281Y); 0.076 s-1 for penicillin G (pH 6.5, 30°C, recombinant mutant I305L); 0.145 s-1 for penicillin G (pH 6.5, 30°C, recombinant mutant I305M); 0.146 s-1 for penicillin G (pH 6.5, 30°C, recombinant mutant V275I/I305M); 0.178 s-1 for Penicillin N (pH 6.5, 30°C, recombinant mutant G79E); 0.252 s-1 for Penicillin N (pH 6.5, 30°C, recombinant mutant V275I); 0.273 s-1 for Penicillin N (pH 6.5, 30°C, recombinant mutant C281Y); 0.284 s-1 for Penicillin N (pH 6.5, 30°C, recombinant mutant I305L); 0.307 s-1 for Penicillin N (pH 6.5, 30°C, recombinant wild-type enzyme); 0.31 s-1 for Penicillin N (pH 6.5, 30°C, recombinant mutant I305M); 0.316 s-1 for Penicillin N (pH 6.5, 30°C, recombinant mutant V275I/I305M); 0.366 s-1 for Penicillin N (pH 6.5, 30°C, recombinant mutant N304K)
Specific activity: activity of recombinant wild-type and mutant enzymes with substrate penicillin G and penicillin N
Variants: C281Y (random mutagenesis, exchange of residue surrounding the substrate, 2-6fold increased activity compared to the wild-type enzyme); G79E (random mutagenesis, exchange of residue surrounding the substrate, 2-6fold increased activity compared to the wild-type enzyme); I305L (site-directed mutagenesis, exchange of residue surrounding the substrate, 6-14fold increased activity compared to the wild-type enzyme); I305M (site-directed mutagenesis, exchange of residue surrounding the substrate, 6-14fold increased activity compared to the wild-type enzyme); N304K (site-directed mutagenesis, exchange of residue surrounding the substrate, 6-14fold increased activity compared to the wild-type enzyme); V275I (random mutagenesis, exchange of residue surrounding the substrate, 2-6fold increased activity compared to the wild-type enzyme); V275I/C281Y/I305M (site-directed mutagenesis, exchange of residue surrounding the substrate, over 32fold increased activity compared to the wild-type enzyme); V275I/I305M (site-directed mutagenesis, exchange of residue surrounding the substrate, 32fold increased activity compared to the wild-type enzyme)
pH optimum: 6.5 (assay at, substrate penicillin G); 7.5 (assay at, substrate penicillin N)
Temperature optimum: 30 °C (assay at)
Cloning: expression of wild-type and mutant enzymes in Escherichia coli strain ESS
Purification: recombinant wild-type and mutant enzymes from Escherichia coli strain ESS by ion exchange chromatography and gel filtration
Application: synthesis (enzyme produces the 7-aminodeacetoxycephalosporanic acid precursor utilized in industrial applications, optimization of enzyme activity for activity with the substrate penicillin G)
Names used: DAOCS; deacetoxycephalosporin C synthase

Lloyd, M.D.; Lipscomb, S.J.; Hewitson, K.S.; Hensgens, C.M.H.; Baldwin, J.E.; Schofield, C.J. Controlling the substrate selectivity of deacetoxycephalosporin/deacetylcephalosporin C synthase (2004), J. Biol. Chem., 279, 15420-15426.
Organisms: Acremonium chrysogenum
Protein: CEFEF (P11935) (catalyzes both reaction of EC 1.14.20.1 and of EC 1.14.11.26; CEFEF (P11935): bifunctional enzyme)
Reaction and mechanism: penicillin N + 2-oxoglutarate + O2 = deacetoxycephalosporin C + succinate + CO2 + H2O (bifunctional enzyme, residues W82, N305 and M306 are involved in catalysis, overview)
Natural substrates and products: deacetoxycephalosporin C + 2-oxoglutarate + O2 => deacetylcephalosporin C + succinate + CO2; penicillin N + 2-oxoglutarate + O2 => deacetoxycephalosporin C + succinate + CO2 + H2O
Substrates and products: 6-alpha-methylpenicillin N + 2-oxoglutarate + O2 -> ? + succinate + CO2 + H2O; 6-alpha-methylpenicillin N + 2-oxoglutarate + O2 => ? + succinate + CO2 + H2O (best substrate in the ring expansion reaction); 6-aminopenicillanic acid + 2-oxoglutarate + O2 -> ? + succinate + CO2 + H2O; 6-aminopenicillanic acid + 2-oxoglutarate + O2 => ? + succinate + CO2 + H2O (low activity, ring expansion reaction); 7-aminodeacetoxycephalosporanic acid + 2-oxoglutarate + O2 => ? + succinate + CO2 + H2O (low activity, hydroxylation reaction); acetyl-6-aminopenicillanic acid + 2-oxoglutarate + O2 -> ? + succinate + CO2 + H2O; acetyl-6-aminopenicillanic acid + 2-oxoglutarate + O2 => ? + succinate + CO2 + H2O (ring expansion reaction); adipyl-6-aminopenicillanic acid + 2-oxoglutarate + O2 -> ? + succinate + CO2 + H2O; adipyl-6-aminopenicillanic acid + 2-oxoglutarate + O2 => ? + succinate + CO2 + H2O (ring expansion reaction); amoxicillin + 2-oxoglutarate + O2 -> ? + succinate + CO2 + H2O; amoxicillin + 2-oxoglutarate + O2 => ? + succinate + CO2 + H2O (low activity, ring expansion reaction); ampicillin + 2-oxoglutarate + O2 -> ? + succinate + CO2 + H2O; ampicillin + 2-oxoglutarate + O2 => ? + succinate + CO2 + H2O (ring expansion reaction); cephalexin + 2-oxoglutarate + O2 => ? + succinate + CO2 + H2O (low activity, hydroxylation reaction); deacetoxycephalosporin C + 2-oxoglutarate + O2 => deacetylcephalosporin C + succinate + CO2 (the penicillin /cephem substrate are bound by residues R161 and R163); deacetoxycephem substrate specificity for the hydroxylation reaction, penam substrate specificity of the bifunctional enzyme for the ring-expansion reation, overview; penicillin G + 2-oxoglutarate + O2 => phenylacetyl-7-aminodeacetoxycephalosporanic acid + succinate + CO2 + H2O (the penicillin /cephem substrates are bound by residues R161 and R163); penicillin G + 2-oxoglutarate + O2 -> ? + succinate + CO2 + H2O; penicillin N + 2-oxoglutarate + O2 -> deacetoxycephalosporin C + succinate + CO2 + H2O; penicillin N + 2-oxoglutarate + O2 => deacetoxycephalosporin C + succinate + CO2 + H2O (2-oxoglutarate is required, residues M181, R259, and S261 might be responsible for binding of 2-oxoglutarate, the penicillin /cephem substrate are bound by residues R161 and R163); penicillin V + 2-oxoglutarate + O2 -> ? + succinate + CO2 + H2O; penicillin V + 2-oxoglutarate + O2 => ? + succinate + CO2 + H2O (low activity, ring expansion reaction); phenyl-7-aminodeacetoxycephalosporanic acid + 2-oxoglutarate + O2 => ? + succinate + CO2 + H2O (hydroxylation reaction)
Metals and ions: Fe2+ (dependent on, iron cofactor is bound by D184, H186, and H244)
KM: 2 mM for penicillin G (pH 7.5, 30°C, recombinant mutant DELTA310/N305L/M306I); 2 mM for penicillin G (30°C, triple mutant with truncation at residue 310, M306I and N305L); 2.41 mM for penicillin G (30°C, mutant N305L); 4.79 mM for penicillin G (30°C, mutant M306I); 6.02 mM for penicillin G (pH 7.5, 30°C, recombinant wild-type enzyme); 6.04 mM for penicillin G (30°C, wild-type); 6.42 mM for penicillin G (30°C, double mutant with truncation at residue 310 and M306I)
kcat: 0.016 s-1 for penicillin G (30°C, mutant M306I); 0.07 s-1 for penicillin G (30°C, triple mutant with truncation at residue 310, M306I and N305L); 0.073 s-1 for penicillin G (pH 7.5, 30°C, recombinant wild-type enzyme); 0.073 s-1 for penicillin G (30°C, wild-type); 0.079 s-1 for penicillin G (30°C, mutant N305L); 0.091 s-1 for penicillin G (30°C, double mutant with truncation at residue 310 and M306I)
Specific activity: activities of wild-type enzyme in ring-expansion and hydroxylation, cosubstrate and substrate conversion rate; 0.156 µmol/min/mg (purified recombinant wild-type enzyme, substrate 6-alpha-methylpenicillin N, substrate conversion)
Variants: DELTA310/M306I (site-directed mutagenesis, mutant selectively catalyzed the ring expansion with kinetics similar to the wild-type enzyme); DELTA310/N305L/M306I (site-directed mutagenesis, mutant selectively catalyzed the ring expansion, and shows a lower Km value than the wild-type enzyme and about 3fold improved kinetic parameters); M306I (site-directed mutagenesis, mutant shows no hydroxylation of desacetylcephalosporin C); M306I (hydroxylation reaction of deacetoxycephalosporin C, E C1.14.11.26, is abolished, 59% of wild-type ring expansion activity); DELTA310 is a C-terminally truncated mutant lacking residues 1-309, the mutant shows 2fold enhanced ring expansion activity with the artificial substrate penicillin G; truncation of C-terminus to residue 310, 2fold enhancement of ring expansion reaction of penicillin G. Double mutant with truncation at residue 310 and M306I, selective catalyzation of ring expansion. Triple mutant with truncation at residue 310, M306I and N305L, selective catalization of ring expansion with improved kinetic parameters; N305L (107% of wild-type ring expansion activity, 85% of wild-type hydroxylation activity); W82A (site-directed mutagenesis, mutant shows reduced ring expansion activity with artificial substrate penicillin G); W82A (5.5% of wild-type ring expansion activity, 71% of wild-type hydroxylation activity); W82A (ring expansion reaction of EC 1.14.20.1 is reduced); W82S (44% of wild-type ring expansion activity, 18% of wild-type hydroxylation activity)
Subunits: x * 36348, wild-type enzyme, electrospray mass spectrometry; structural model of enzyme; MW of mutant enzyme determined by electrospray mass spectrometry
Molecular weight: 36348 Da (x * 36348, wild-type enzyme, electrospray mass spectrometry)
pH optimum: 7.5 (assay at)
Temperature optimum: 30 °C (assay at)
Cloning: expression of wild-type and mutant enzymes in Escherichia coli strain BL21(DE3), subcloning in strain XL-1 Blue
Names used: DAOC/DACS; deacetoxycephalosporin/deacetylcephalosporin C synthase

Oester, L.M.; van Scheltinga, A.C.; Valegard, K.; Hose, A.M.; Dubus, A.; Hajdu, J.; Andersson, I. Conformational flexibility of the C terminus with implications for substrate binding and catalysis revealed in a new crystal form of deacetoxycephalosporin C synthase (2004), J. Mol. Biol., 343, 157-171.
Organisms: Streptomyces clavuligerus
Protein: cefE (P18548)
Reaction and mechanism: penicillin N + 2-oxoglutarate + O2 = deacetoxycephalosporin C + succinate + CO2 + H2O (reaction mechanism)
Natural substrates and products: penicillin N + 2-oxoglutarate + O2 => deacetoxycephalosporin C + succinate + CO2 + H2O
Substrates and products: penicillin G + 2-oxoglutarate + O2 => phenylacetyl-7-aminodeacetoxycephalosporanic acid + succinate + CO2 + H2O; penicillin N + 2-oxoglutarate + O2 => deacetoxycephalosporin C + succinate + CO2 + H2O (oxidative ring expansion via reactive iron-oxygen intermediate)
Metals and ions: Fe2+ (bound to the active site, forms a reactive iron-oxygen reaction intermediate during catalysis, complex structure in native and His-tagged enzyme)
KM: 0.89 mM for penicillin G (wild-type enzyme, pH 7.5, 30°C); 20.6 mM for penicillin G (recombinant His-tagged enzyme, pH 7.5, 30°C)
kcat: 0.056 s-1 for penicillin G (recombinant His-tagged enzyme, pH 7.5, 30°C); 0.079 s-1 for penicillin G (wild-type enzyme, pH 7.5, 30°C)
Variants: shortening of the C-terminus by more than 4 residues reduces enzyme activity and alters the crystal structure from merohedrally twinned trimeric crystals to a non-trimeric structure with a free C-terminal arm, crystals show no twinning
Subunits: monomer (His-tagged enzyme in solution); active site structure in the apo-enzyme; trimer (wild-type enzyme in crystals)
Molecular weight: gel filtration
pH optimum: 7.5 (assay at)
Temperature optimum: 30 °C (assay at)
Crystal structure: recombinant N-terminally His-tagged wild-type and C-terminally truncated mutant enzymes, free enzyme, or complexing with Fe2+, or Fe2+/ampicillin, hanging drop vapour diffusion method, 4°C, precipitant solution: 100 mM HEPES-NaOH, pH 8.0, 0.9-1.1 M ammonium sulfate, the reservoir solution is covered with oil to retard the evaporation, cryoprotection by 30% v/v ethylene glycol in precipitant solution, X-ray structure determination and analysis at 2.3 A resolution, molecular modeling
Cloning: expression of wild-type and C-terminally truncated mutant enzymes as N-terminally His-tagged proteins in Escherichia coli strain BL21(DE3)
Purification: recombinant N-terminally His-tagged wild-type and C-terminally truncated mutant enzymes from Escherichia coli strain BL21(DE3)
Names used: DAOCS; deacetoxycephalosporin C synthase

Samson, S.M.; Dotzlaf, J.E.; Slisz, M.L.; Becker, G.W.; Van Frank, R.M.; Veal, L.E.; Yeh, W.K.; Miller, J.R.; Queener, S.W.; Ingolia, T.D. Cloning and expression of the fungal expandase/hydroxylase gene involved in cephalosporin biosynthesis (1987), Bio/Technology, 5, 1207-1214.
Organisms: Acremonium chrysogenum
Subunits: x * 40000, SDS-PAGE, x * 36642, calculated
Molecular weight: 36642 x * 40000, SDS-PAGE, x * 36642, calculated; 40000 x * 40000, SDS-PAGE, x * 36642, calculated
Organism: catalyzes both reaction of EC 1.14.20.1 and of EC 1.14.11.26

Baldwin, J.E.; Adlington, R.M.; Coates, J.B.; Crabbe, M.J.; Crouch, N.P.; Keeping, J.W.; Knight, G.C.; Schofield, C.J.; Ting, H.H.; Vallejo, C.A.; et al. Purification and initial characterization of an enzyme with deacetoxycephalosporin C synthetase and hydroxylase activities (1987), Biochem. J., 245, 831-841.
Organisms: Acremonium chrysogenum
Protein: enzyme catalyzes both reaction of EC 1.14.20.1 and of EC 1.14.11.26
Substrates and products: no substrate: pyruvate, 2-oxoadipate; penicillin N + 2-oxoglutarate + O2 -> deacetoxycephalosporin C + succinate + CO2 + H2O
Activators (+): ammonium chloride; ammonium sulfate; ascorbate (required); dithiothreitol (up to 30% activation in presence of dithiothreitol)
Inhibitors (-): (2S,4S,6R,7R)-1-aza-7-((5R)-5-carboxypentanamidol)-4-methyl-8-oxo-5-thiatricyclo-(4,2,0,0)octane-2-carboxylate (reversible, 0.04 mM, 90% inhibition); ammonium hydrogencarbonate (100-500 mM, complete inactivation); bathophenanthroline; N-ethylmaleimide
Specific activity: 38.5 µmol/min/mg (pH 7.4, 27°C)
Subunits: x * 40000, SDS-PAGE
Molecular weight: 40000 Da (x * 40000, SDS-PAGE)
pH optimum: 7.5
Stability: sodium phosphate and Bis/Tris buffers are inhibitory
Storage: -70°C, presence of dithiothreitol, stable for 4 weeks; 4°C, presence of dithiothreitol, half-life is 48 h

Ghag, S.K.; Brems, D.N.; Hassell, T.C.; Yeh, W.K. Refolding and purification of Cephalosporium acremonium deacetoxycephalosporin C synthetase/hydroxylase from granules of recombinant Escherichia coli (1996), Biotechnol. Appl. Biochem., 24 , 109-119.
Organisms: Acremonium chrysogenum
Protein: recombinant enzyme, catalyzes both reaction of EC 1.14.20.1 and of EC 1.14.11.26
Purification: expression in Escherichia coli, overexpression as an insoluble and inactive enzyme, elaboration of refolding scheme resulting in highliy active and moderately stable enzyme
Application: synthesis (expression in Escherichia coli, overexpression as an insoluble and inactive enzyme, elaboration of refolding scheme resulting in highliy active and moderately stable enzyme)

Wu, X.B.; Fan, K.Q.; Wang, Q.H.; Yang, K.Q. C-terminus mutations of Acremonium chrysogenum deacetoxy/deacetylcephalosporin C synthase with improved activity toward penicillin analogs (2005), FEMS Microbiol. Lett., 246, 103-110.
Organisms: Acremonium chrysogenum
Protein: catalyzes both reaction of EC 1.14.20.1 and of EC 1.14.11.26
Substrates and products: amoxicillin + 2-oxoglutarate + O2 -> ? + succinate + CO2 + H2O (mutant R308L, 100% of activity, compared to wild-type); ampicillin + 2-oxoglutarate + O2 -> cephalexin + succinate + CO2 + H2O (mutant N305L, 222%, mutant R307L, 100%, mutant R308L, 311% of activity, compared to wild-type); carbenicillin + 2-oxoglutarate + O2 -> ? + succinate + CO2 + H2O (mutant N305L, 178%, mutant R307L, 93%, mutant R308L, 194% of activity, compared to wild-type); penicillin G + 2-oxoglutarate + O2 -> phenylacetyl-7-aminodeacetoxy cephalosporanic acid + succinate + CO2 + H2O (mutant N305L, 163%, mutant R307L, 100%, mutant R308L, 516% of activity, compared to wild-type); penicillin V + 2-oxoglutarate + O2 -> ? + succinate + CO2 + H2O (mutant N305L, 100%, mutant R307L, 93%, mutant R308L, 170% of activity, compared to wild-type)
KM: 3.21 mM for penicillin G (30°C, mutant R308L); 4.51 mM for penicillin G (30°C, mutant N305L); 7.05 mM for penicillin G (30°C, mutant R307L); 7.1 mM for penicillin G (30°C, wild-type)
kcat: 0.071 s-1 for penicillin G (30°C, mutant R307L); 0.074 s-1 for penicillin G (30°C, mutant N305L); 0.077 s-1 for penicillin G (30°C, wild-type); 0.128 s-1 for penicillin G (30°C, mutant R308L)
Variants: N305L (improved ability to convert penicillin analogs in ring expansion reaction of EC 1.14.20.1); R307L (activities comparable to wild-type); R308L (improved ability to convert penicillin analogs in ring expansion reaction of EC 1.14.20.1)

Jensen, S.E.; Westlake, D.W.S.; Wolfe, S. Deacetoxycephalosporin C synthetase and deacetoxycephalosporin C hydroxylase are two separate enzymes in Streptomyces clavuligerus (1985), J. Antibiot., 38, 263-265.
Organisms: Streptomyces clavuligerus
Protein: monofunctional enzyme
Substrates and products: penicillin N + 2-oxoglutarate + O2 -> deacetoxycephalosporin C + succinate + CO2 + H2O
Localisation: soluble
Molecular weight: 29500 Da (gel filtration)
Purification: partial

Dotzlaf, J.E.; Yeh, W.K. Copurification and characterization of deacetoxycephalosporin C synthetase/hydroxylase from Cephalosporium acremonium (1987), J. Bacteriol., 169, 1611-1618.
Organisms: Acremonium chrysogenum
Protein: catalyzes both reaction of EC 1.14.20.1 and of EC 1.14.11.26
Substrates and products: penicillin N + 2-oxoglutarate + O2 -> deacetoxycephalosporin C + succinate + CO2 + H2O
Metals and ions: Fe2+ (required for both activities); Fe2+ cannot be replaced by Mg2+, Mn2+, Ca2+, Co2+, Cu2+, Ni2+ or Zn2+
Inhibitors (-): 5,5'-dithiobis-2-nitrobenzoic acid (1 mM, 100% inhibition of expandase reaction, EC 1.14.20.1); Ca2+ (weak); EDTA (0.6 mM, 89% inhibition of expandase reaction, EC 1.14.20.1); iodoacetic acid (1 mM, 4% inhibition of expandase reaction, EC 1.14.20.1); N-ethylmaleimide (1 mM, 51% inhibition of expandase reaction, EC 1.14.20.1); o-phenanthroline (0.6 mM, 100% inhibition of expandase reaction, EC 1.14.20.1); p-hydroxymercuribenzoate (1 mM, 100% inhibition of expandase reaction, EC 1.14.20.1); Zn2+ (strong)
KM: 0.022 mM for 2-oxoglutarate (pH 7.5, 30°C); 0.029 mM for Penicillin N (pH 7.5, 30°C)
Specific activity: 0.827 µmol/min/mg (pH 7.5, 30°C)
Subunits: monomer (1 * 41000, SDS-PAGE)
Molecular weight: 41000 Da (1 * 41000, SDS-PAGE); 43000 Da (gel filtration)
pH optimum: 7.5-7.8 (expandase reaction, EC 1.14.20.1)
Temperature optimum: 26-34 °C (expandase reaction, EC 1.14.20.1)
pI: 6.3 (isoelectric focusing)

Baker, B.J.; Dotzlaf, J.E.; Yeh, W.K. Deacetoxycephalosporin C hydroxylase of Streptomyces clavuligerus. Purification, characterization, bifunctionality, and evolutionary implication (1991), J. Biol. Chem., 266, 5087-5093.
Organisms: Streptomyces clavuligerus
Protein: also has activity of EC 1.14.11.26, deacetoxycephalosporin hydroxylase
Substrates and products: penicillin N + 2-oxoglutarate + O2 -> deacetoxycephalosporin C + succinate + CO2 + H2O (about 3%, compared to activity of EC 1.14.11.26, deacetoxycephalosporin hydroxylase)
Metals and ions: Fe2+ (required, without Fe2+, less than 2% of maximum activity); Fe2+ cannot be replaced by Mg2+, Mn2+, Ca2+, Co2+, Cu2+, Ni2+ or Zn2+
Activators (+): dithiothreitol; glutathione (reduced)

Wei, C.; Yang, Y.; Deng, C.; Liu, W.; Hsu, J.; Lin, Y.; Liaw, S.; Tsai, Y. Directed evolution of Streptomyces clavuligerus deacetoxycephalosporin C synthase for enhancement of penicillin G expansion (2005), Appl. Environ. Microbiol., 71, 8873-8880.
Organisms: Streptomyces clavuligerus
Protein: cefE (P18548)
Natural substrates and products: penicillin G + 2-oxoglutarate + O2 -> phenylacetyl-7-aminodeacetoxycephalosporanic acid + succinate + CO2 + H2O
Substrates and products: penicillin N + 2-oxoglutarate + O2 -> deacetoxycephalosporin C + succinate + CO2 + H2O
KM: 0.006 mM for Penicillin N (mutant M73T); 0.009 mM for Penicillin N (mutant H244Q); 0.009 mM for Penicillin N (mutant T91A); 0.011 mM for Penicillin N (mutant L277Q); 0.011 mM for Penicillin N (mutant M188I); 0.013 mM for Penicillin N (mutant A106T); 0.014 mM for Penicillin N (wild-type); 0.016 mM for Penicillin N (mutant C155Y); 0.047 mM for Penicillin N (mutant M188V); 0.092 mM for Penicillin N (mutant C155Y/Y184H/V275I/C281Y); 0.19 mM for penicillin G (mutant C155Y/Y184H/V275I/C281Y); 0.295 mM for Penicillin N (mutant Y184H); 0.74 mM for penicillin G (mutant M73T); 0.76 mM for penicillin G (mutant M188V); 0.95 mM for penicillin G (mutant Y184H); 1.02 mM for penicillin G (mutant L277Q); 1.36 mM for penicillin G (mutant T91A); 1.39 mM for penicillin G (mutant H244Q); 1.76 mM for penicillin G (mutant C155Y); 1.77 mM for penicillin G (mutant A106T); 1.96 mM for penicillin G (mutant M188I); 2.58 mM for penicillin G (wild-type)
Specific activity: 160% relative activity with 10 mM substrate penicillin G compared to the activity detected with 1 mM penicillin G
Variants: A106T (80% relative activity with 1 mM substrate and 170% relative activity with 10 mM penicillin G compared to wild-type activity detected with 1 mM penicillin G, 1.5fold reduction in Km, penicillin G as substrate); A106T/C155Y (epPCR random mutagenesis); A106T/M188V (epPCR random mutagenesis); A11V/T91A/C281Y/I305L (220% relative activity with 1 mM and 200% relative activity with 10 mM substrate penicillin G compared to wild-type activity detected with 1 mM penicillin G); C155Y (90% relative activity with 1 mM and 180% relative activity with 10 mM substrate penicillin G compared to wild-type activity detected with 1 mM penicillin G, 1.5fold reduction in Km, penicillin G as substrate); C155Y/Y184H/V275I/C281Y (580% relative activity with 1 mM and 670% relative activity with 10 mM substrate penicillin G compared to wild-type activity detected with 1 mM penicillin G); C281R (activity similar to wild-type enzyme); C281Y (epPCR random mutagenesis); D107G (activity similar to wild-type enzyme); D107G/L277Q (epPCR random mutagenesis); D53H/C281Y (epPCR random mutagenesis); E144K/M188I/A198T/V275I/C281Y (160% relative activity with 1 mM and 200% relative activity with 10 mM substrate penicillin G compared to wild-type activity detected with 1 mM penicillin G); G300V (410% relative activity with 1 mM and 370% relative activity with 10 mM substrate penicillin G compared to wild-type activity detected with 1 mM penicillin G); G300V (substrate inhibition, epPCR random mutagenesis); H244Q (140% relative activity with 1 mM and 270% relative activity with 10 mM substrate penicillin G compared to wild-type activity detected with 1 mM penicillin G, 1.9fold reduction in Km, penicillin G as substrate, epPCR random mutagenesis); I305L (epPCR random mutagenesis); L277Q (270% relative activity with 1 mM and 410% relative activity with 10 mM substrate penicillin G compared to wild-type activity detected with 1 mM penicillin G, 2.5fold reduction in Km, penicillin G as substrate); L277Q/I305M (610% relative activity with 1 mM and 520% relative activity with 10 mM substrate penicillin G compared to wild-type activity detected with 1 mM penicillin G); M188I (90% relative activity with 1 mM and 190% relative activity with 10 mM substrate penicillin G compared to wild-type activity detected with 1 mM penicillin G, epPCR random mutagenesis); M188V (150% relative activity with 1 mM and 190% relative activity with 10 mM substrate penicillin G compared to wild-type activity detected with 1 mM penicillin G, epPCR random mutagenesis); M188V/V275I/G300V (440% relative activity with 1 mM and 310% relative activity with 10 mM substrate penicillin G compared to wild-type activity detected with 1 mM penicillin G); M73T (180% relative activity with 1 mM and 250% relative activity with 10 mM substrate penicillin G compared to wild-type activity detected with 1 mM penicillin G, 3.5fold reduction in Km for penicillin N and 2.3fold reduction in Km for penicillin G, epPCR random mutagenesis); M73T/C281Y (610% relative activity with 1 mM and 530% relative activity with 10 mM substrate penicillin G compared to wild-type activity detected with 1 mM penicillin G); M73T/G300V/I305L (640% relative activity with 1 mM and 380% relative activity with 10 mM substrate penicillin G compared to wild-type activity detected with 1 mM penicillin G); M73T/I118V/A140V/H244Q/C281Y (450% relative activity with 1 mM and 350% relative activity with 10 mM substrate penicillin G compared to wild-type activity detected with 1 mM penicillin G); M73T/I277Q (350% relative activity with 1 mM and 350% relative activity with 10 mM substrate penicillin G compared to wild-type activity detected with 1 mM penicillin G); M73T/P145L (epPCR random mutagenesis); R135Q/C155Y/R179Q/M188V/I305M (360% relative activity with 1 mM and 290% relative activity with 10 mM substrate penicillin G compared to wild-type activity detected with 1 mM penicillin G); T91A (110% relative activity with 1 mM and 200% relative activity with 10 mM substrate penicillin G compared to wild-type activity detected with 1 mM penicillin G, 1.9fold reduction in Km, penicillin G as substrate, epPCR random mutagenesis)
Variants: V275I/C281Y (260% relative activity with 1 mM and 310% relative activity with 10 mM substrate penicillin G compared to wild-type activity detected with 1 mM penicillin G); V275I/C281Y/G300V (620% relative activity with 1 mM and 380% relative activity with 10 mM substrate penicillin G compared to wild-type activity detected with 1 mM penicillin G); V275I/I305L (310% relative activity with 1 mM and 330% relative activity with 10 mM substrate penicillin G compared to wild-type activity detected with 1 mM penicillin G); Y184H (200% relative activity with 1 mM and 330% relative activity with 10 mM substrate penicillin G compared to wild-type activity detected with 1 mM penicillin G); Y184H/C281R (epPCR random mutagenesis); Y184H/H244Q/T259I/L277Q (320% relative activity with 1 mM and 310% relative activity with 10 mM substrate penicillin G compared to wild-type activity detected with 1 mM penicillin G); Y184H/M188I/C281Y/I305L (610% relative activity with 1 mM and 460% relative activity with 10 mM substrate penicillin G compared to wild-type activity detected with 1 mM penicillin G)
Cloning: expressed in Escherichia coli
Purification: anion-exchange and gel filtration
Names used: DAOCS